Caption: Covid-19 and SUD vulnerability. SARS-CoV2, the virus that causes Covid-19, enters the CNS and activates immune responses, increasing inflammation. The interplay between inflammation and dysregulation of the kynurenine pathway destabilize monoamines including serotonin, glutamate and dopamine, resulting in the increased vulnerability to drug use, misuse, and SUDs.
Paper: Covid-19 interface with drug misuse and substance use disorders. I.E. Cisneros, et al. Neuropharmacology. 2021 Oct 15;198:108766-108766. PMC8388132, F3
Pathway figure: Covid-19 interface with drug misuse and substance use disorders
